Organism: Mus musculus

Receptors in cell-cell communication lists:
A0A0R4J0I9: listed by OmniPath ligrecextra; PMID 21054788

Ligand: Fcn2
Protein name: Ficolin-2